Reaction: 5,10-Methylenetetrahydrofolate + FADH2 <-> FAD + 5-Methyltetrahydrofolate (SABIO-RK)